Network: Mutation-inactivated TRHR to PLCB-PKC signaling pathway
KEGG network element N00919, Homo sapiens
Type: Variant

## Definition
TRH // TRHR* // GNAQ/11 -> PLCB -> (Ca2+,DAG) -> PKC -> TSHB

## Steps
1. TRH has lost its interaction with TRHR*.
2. TRHR* has lost its interaction with GNAQ/11 (GNAQ, GNA11).
3. GNAQ/11 activates PLCB (PLCB1, PLCB2, PLCB3, PLCB4).
4. PLCB leads to (Ca2+,DAG) (Calcium cation, Diacylglycerol).
5. (Ca2+,DAG) activates PKC (PRKCA, PRKCB, PRKCG).
6. PKC activates TSHB.

## Variants
  7201v1 (TRHR*)  TRHR mutation

## Metabolites
  Calcium cation (C00076)
  Diacylglycerol (C00165)

## Genes
  TRH; thyrotropin releasing hormone (GeneID 7200)
  TRHR; thyrotropin releasing hormone receptor (GeneID 7201)
  GNAQ; G protein subunit alpha q (GeneID 2776)
  GNA11; G protein subunit alpha 11 (GeneID 2767)
  PLCB1; phospholipase C beta 1 (GeneID 23236)
  PLCB2; phospholipase C beta 2 (GeneID 5330)
  PLCB3; phospholipase C beta 3 (GeneID 5331)
  PLCB4; phospholipase C beta 4 (GeneID 5332)
  PRKCA; protein kinase C alpha (GeneID 5578)
  PRKCB; protein kinase C beta (GeneID 5579)
  PRKCG; protein kinase C gamma (GeneID 5582)
  TSHB; thyroid stimulating hormone subunit beta (GeneID 7252)

## Network maps
  TRH-TSH-TH signaling (nt06322)

## Diseases
  Hypopituitarism (H01700)
  Congenital nongoitrous hypothyroidism (CHNG) (H00250)

## References
  Collu R et al. A novel mechanism for isolated central hypothyroidism: inactivating mutations in the thyrotropin-releasing hormone receptor gene. J Clin Endocrinol Metab 82:1561-5 (1997) PMID:9141550
  Romero CJ et al. The molecular basis of hypopituitarism. Trends Endocrinol Metab 20:506-16 (2009) doi:10.1016/j.tem.2009.06.005
  Peters C et al. DIAGNOSIS OF ENDOCRINE DISEASE: Congenital hypothyroidism: update and perspectives Eur J Endocrinol 179:R297-R317 (2018) doi:10.1530/EJE-18-0383
